(2Z,4Z)-2-amino-5-carboxymuconate-6-semialdehyde (cpd33196) in ModelSEED biochemistry

formula C7H6NO5, charge -1, mass 183.12; SMILES [NH3+]/C(=C\C=C(\C=O)C(=O)[O-])C(=O)[O-]; InChIKey DFTXITSJQUCPBX-LOQMQEDUSA-M

Synonyms: (2Z,4Z)-2-amino-5-carboxymuconic-6-semialdehyde; (2Z,4Z)-2-amino-5-formylhexa-2,4-dienedioate

MetaCyc CPD-14967

Formed in:
- O2 + 4-amino-3-hydroxybenzoate => (2Z,4Z)-2-amino-5-carboxymuconate-6-semialdehyde (rxn48037)
Consumed in:
- H2O + (2Z,4Z)-2-amino-5-carboxymuconate-6-semialdehyde => NH3 + (2Z,4Z)-2-hydroxy-5-carboxymuconate-6-semialdehyde (rxn45203)
- (2Z,4Z)-2-amino-5-carboxymuconate-6-semialdehyde => H2O + H+ + 2,5-pyridinedicarboxylate (rxn47316)